Lama1: innate immunity interactions
Curated in InnateDB. Organism: Mus musculus.

Eed interacts with Lama1 (physical association). coimmunoprecipitation, stem cell, embryo, PMID 24457600; affinity chromatography technology, PMID 24457600
Sparc interacts with Lama1 (physical association). anti bait coimmunoprecipitation, epithelial cell, lens, PMID 16303962
Zfp322a interacts with Lama1 (physical association; Lama1 dna). chromatin immunoprecipitation array, embryonic stem cell line, PMID 24550733